MVB12B (Homo sapiens): relations recorded in Comparative Toxicogenomics Database
This database curates links between chemicals and genes. Its gene-to-gene pairs are inferred by rule, often only because both genes are linked to the same chemical, so the cited papers may not show a direct effect.

MVB12B has its expression controlled by NOG [PMID 27188386]; TGFB1 [PMID 30165855].
MVB12B is affected by 17beta-estradiol [PMID 30165855]; 2,2',4,4'-Tetrabromodiphenyl ether [PMID 31675489]; 2,4,6-tribromophenol [PMID 31675489]; 2,4-dibromophenyl 2,4,6-tribromophenyl ether [PMID 31675489]; 2-methylcholine [PMID 21179406]; 3,3',5,5'-tetrabromobisphenol A [PMID 31675489]; Aflatoxin B2 alpha [PMID 30157460]; Copper [PMID 20971185]; Mercury [PMID 16823088]; N(alpha)-methyl-L-tryptophan [PMID 31054353]; S-(1,2-dichlorovinyl)-L-cysteine [PMID 35811015]; aflatoxin B1 [PMID 30157460]; aristolochic acid A [PMID 33212167]; benzo[a]pyrene [PMID 19770486, 20064835, 26238291, 27901495, 30157460]; bisphenol A [PMID 31601247]; butanal [PMID 26079696]; cadmium dichloride [PMID 26472689]; caffeine [PMID 35688186]; cisplatin [PMID 21603599]; cyclosporin A [PMID 25562108]; dicrotophos [PMID 28302478]; dorsomorphin [PMID 27188386]; doxorubicin [PMID 29803840]; entinostat [PMID 26272509, 27188386]; fulvestrant [PMID 31601247].
MVB12B is affected by lipopolysaccharide [PMID 35811015]; perfluorooctanoic acid [PMID 36326898]; potassium chromate [PMID 22714537]; silicon dioxide [PMID 25895662]; urethane [PMID 28818685]; valproic acid [PMID 17292431, 19101580, 23179753, 24935251, 25979313, 26272509 and 3 more]; versicolorin A [PMID 32106047]; vorinostat [PMID 27188386].